An enzyme

## Reaction
UDP-N-acetyl-alpha-D-glucosamine + beta-D-GlcNAc-(1->2)-alpha-D-Man-(1->3)-[beta-D-GlcNAc-(1->2)-alpha-D-Man-(1->6)]-beta-D-Man-(1->4)-beta-D-GlcNAc-(1->4)-beta-D-GlcNAc-N-Asn-[protein] = UDP + beta-D-GlcNAc-(1->2)-alpha-D-Man-(1->3)-[beta-D-GlcNAc-(1->2)-alpha-D-Man-(1->6)]-[beta-D-GlcNAc-(1->4)]-beta-D-Man-(1->4)-beta-D-GlcNAc-(1->4)-beta-D-GlcNAc-N-Asn-[protein]

## Reactions in KEGG
UDP-N-acetyl-alpha-D-glucosamine + beta-D-Mannosyl-R <=> UDP + 4-(N-Acetyl-beta-D-glucosaminyl)-beta-D-mannosyl-R (R07259)
UDP-N-acetyl-D-glucosamine + G00015 <=> UDP + G00019 (R05986)

## Substrates
UDP-N-acetyl-alpha-D-glucosamine; beta-D-GlcNAc-(1->2)-alpha-D-Man-(1->3)-[beta-D-GlcNAc-(1->2)-alpha-D-Man-(1->6)]-beta-D-Man-(1->4)-beta-D-GlcNAc-(1->4)-beta-D-GlcNAc-N-Asn-[protein]

## Products
UDP; beta-D-GlcNAc-(1->2)-alpha-D-Man-(1->3)-[beta-D-GlcNAc-(1->2)-alpha-D-Man-(1->6)]-[beta-D-GlcNAc-(1->4)]-beta-D-Man-(1->4)-beta-D-GlcNAc-(1->4)-beta-D-GlcNAc-N-Asn-[protein]

## Pathways
N-Glycan biosynthesis (map00510)
Metabolic pathways (map01100)

Name of this enzyme: beta-1,4-mannosyl-glycoprotein 4-beta-N-acetylglucosaminyltransferase
EC 2.4.1.144
Class: Transferases > Glycosyltransferases > Hexosyltransferases
Systematic name: UDP-N-acetyl-alpha-D-glucosamine:beta-D-mannosyl-glycoprotein 4-beta-N-acetyl-D-glucosaminyltransferase (configuration-inverting)
Also called: N-acetylglucosaminyltransferase III; N-glycosyl-oligosaccharide-glycoprotein N-acetylglucosaminyltransferase III; uridine diphosphoacetylglucosamine-glycopeptide beta4-acetylglucosaminyltransferase III; beta-1,4-mannosyl-glycoprotein beta-1,4-N-acetylglucosaminyltransferase; GnTIII; GlcNAc-T III; MGAT3 (gene name); UDP-N-acetyl-D-glucosamine:beta-D-mannosyl-glycoprotein 4-beta-N-acetyl-D-glucosaminyltransferase

## Comment
The enzyme, found in vertebrates, participates in the processing of N-glycans in the Golgi apparatus. The residue added by the enzyme at position 4 of the beta-linked mannose of the trimannosyl core of N-glycans is known as a bisecting GlcNAc. Unlike GlcNAc residues added to other positions, it is not extended or modified. In addition, its presence prevents the action of other branching enzymes involved in the process such as GlcNAc-T IV (EC 2.4.1.145) and GlcNAc-T V (EC 2.4.1.155), and thus increased activity of GlcNAc-T III leads to a decrease in highly branched N-glycan structures.

## Orthologs
beta-1,4-mannosyl-glycoprotein beta-1,4-N-acetylglucosaminyltransferase (MGAT3, K00737): human MGAT3; Arabidopsis AT1G12990, AT1G67880, AT2G13290, AT3G01620, AT3G27540, AT5G14480

## History
EC 2.4.1.144 created 1984, modified 2001 (EC 2.4.1.51 created 1972, part incorporated 1984), modified 2018

## References
Narasimhan S. Control of glycoprotein synthesis. UDP-GlcNAc:glycopeptide beta 4-N-acetylglucosaminyltransferase III, an enzyme in hen oviduct which adds GlcNAc in beta 1-4 linkage to the beta-linked mannose of the trimannosyl core of N-glycosyl oligosaccharides. J Biol Chem 257:10235-42 (1982) PMID:6213618
Schachter H et al. Glycosyltransferases involved in elongation of N-glycosidically linked oligosaccharides of the complex or N-acetyllactosamine type. Methods Enzymol 98:98-134 (1983) PMID:6366476
Brockhausen I et al. Control of glycoprotein synthesis. The use of oligosaccharide substrates and HPLC to study the sequential pathway for N-acetylglucosaminyltransferases I, II, III,  IV, V, and VI in the biosynthesis of highly branched N-glycans by hen oviduct membranes. Biochem Cell Biol 66:1134-51 (1988) PMID:2975180
Nishikawa A et al. Purification, cDNA cloning, and expression of UDP-N-acetylglucosamine: beta-D-mannoside beta-1,4N-acetylglucosaminyltransferase III from rat kidney. J Biol Chem 267:18199-204 (1992) PMID:1325461
Ihara Y et al. cDNA cloning, expression, and chromosomal localization of human N-acetylglucosaminyltransferase III (GnT-III). J Biochem 113:692-8 (1993) PMID:8370666
